Organism: Xenopus laevis
EC: 1.3.1.20, 1.1.1.179
Copies in the complex: 2

Reactions catalysed
D-Xylose + NADP => D-Xylono-1,5-lactone + NADPH + Hydrogen Ion

Enzyme or complex: D-xylose 1-dehydrogenase (NADP+) (Trans-1,2-dihydrobenzene-1,2-diol dehydrogenase, dhdh, UniProt Q6DKE0)